Complex: sTNF-TNR1A receptor-ligand core complex, BIRC3 variant
Organism: Homo sapiens
Complex Portal accession: CPX-25723
Also called: Tumour necrosis factor ligand superfamily member 1 (TNF-a) receptor complex; TNFA-TNFR1 complex; TNFA-CD120a complex; Cachectin ligand-receptor complex; TNF-alpha ligand-receptor-1 complex; TNF-RSC complex
Assembly: Heterohexamer

A membrane-bound tumor necrosis factor-receptor signaling complex (Complex I) formed on the binding of the soluble form of the pro-inflammatory cytokine, tumour necrosis factor (sTNF, CPX-8826). This activates the mitogen-activated protein kinase and nuclear factor-kappa-B (NF-kappa-B) signalling pathways, leading to proinflammatory gene expression and promoting cell survival. The Ripoptosome (CPX-1907, Complex II) originates from the dissociation of Complex I components from the receptor and promotes cell apoptosis. TNF, a key regulator of T regulatory cells, is mainly secreted by macrophages, T helper 1 and natural killer cells, while its receptor component TNFRSF1A is ubiquitously expressed on almost all human tissues. Intracellular signaling is triggered by ligand-bound receptors assembling into higher-order clusters. Soluble TNFA triggers more robust clustering of TNFR1 than membrane-bound ligand. TNFR1-mediated signaling is therefore generally caused by the activation due to sTNFA over mTNFA. TNFA-TNFRSF1A signalling complex formation is indirectly influenced by TNFA-TNFRSF1B activation and the cross-talk between the receptor complexes is central to cell-survival, proliferation or death.

Properties: TNFRSF1A and TNFRSF1B are expressed as pre-assembled trimers and share a similar structural arrangement with an N-terminal extracellular domain composed of four cysteine-rich domains and an alpha-helical transmembrane domain but differ in their cytoplasmic domain significantly, with only TNFRSF1A containing a death domain (DD). Assembly of complex I starts with the binding of RIPK1 and TNFR1-associated death domain protein (TRADD) to the cytosolic portion of the receptor, allowing the subsequent recruitment of TNFR-associated factor 2 (TRAF2) and of the ubiquitin ligases BIRC1 and BIRC2. BIRC1/2 conjugate with K63-, K11- and K48-linked polyubiquitin RIPK1, recruiting the LUBAC ubiquitin ligase complex (CPX-1877), which adds M1-linked linear polyubiquitin chains to RIPK1. K63-polyubiquitylated RIPK1 recruits TGFB-activated kinases RIPK1 and MAP3K7-binding protein 2 (TAB2) and TAB3 and TGFB-activated kinase 1 (TAK1), which activate the IkappaB kinase complex (CPX-3269) complex. The IKK complex then activates NF-kappa-B signalling.

Gene Ontology: extrinsic apoptotic signaling pathway via death domain receptors (GO:0008625); tumor necrosis factor-mediated signaling pathway (GO:0033209); inflammatory response (GO:0006954); plasma membrane (GO:0005886); intrinsic apoptotic signaling pathway in response to DNA damage (GO:0008630); tumor necrosis factor receptor superfamily complex (GO:0002947)

Components:
1. the complex Soluble tumor necrosis factor complex (CPX-8826), 1 copy
2. TRAF5 (TNF receptor-associated factor 5, UniProt O00463)
3. TNFRSF1A processed chain (Tumor necrosis factor receptor superfamily member 1A, UniProt P19438-PRO_0000034543), 3 copies
4. TRAF2 (TNF receptor-associated factor 2, UniProt Q12933)
5. BIRC3 (Baculoviral IAP repeat-containing protein 3, UniProt Q13489), 1 copy
6. RIPK1 (Receptor-interacting serine/threonine-protein kinase 1, UniProt Q13546), 3 copies
7. TRADD (Tumor necrosis factor receptor type 1-associated DEATH domain protein, UniProt Q15628), 6 copies

All protein subunits: BIRC3, RIPK1, TNF, TNFRSF1A, TRADD, TRAF2, TRAF5
Disease: TNR1A is associated periodic syndrome (TRAPS) is a periodic fever syndrome, characterized by recurrent fever, arthralgia, myalgia and tender skin lesions lasting for 1 to 3 weeks, associated with skin, joint, ocular and serosal inflammation and complicated by secondary amyloidosis [MONDO:0007727].; High levels of TNF is associated with rheumatoid arthritis (RA) [EFO:0000685]: A chronic, systemic autoimmune disorder characterized by inflammation in the synovial membranes and articular surfaces. High levels of TNF in RA patients is thought to counteract T regulatory suppressive activity.; Elevated levels of TNF have been reported in both blood and skin lesions of individuals with psoriasis, a chronic inflammatory autoimmune skin disease characterized by complex alterations in epidermal growth and differentiation [EFO:0000676]. TNF is thought to amplify inflammation through facilitating entry of inflammatory cells into lesional skins through induction of adhesion molecules on vascular endothelial cells, stimulating production of other pro-inflammatory mediators by keratinocytes, and activating dermal macrophages and dendritic cells.
EC: 2.3.2.27
PDB structures: 7KPB, 1F3V
hu.MAP: huMAP3_08828.1, huMAP3_08046.1, huMAP3_05879.1
Evidence: biological system reconstruction evidence based on inference from background scientific knowledge used in manual assertion (ECO:0005547)
References: PMID 30755793, PMID 33495445, PMID 33324405, PMID 32671059, PMID 33495441, PMID 32518229, PMID 36380021, PMID 36179048